MNXR107391: streptomycin-6-phosphate phosphohydrolase

Reaction: streptomycin + phosphate = streptomycin 6-phosphate + H2O
Mass and charge balanced.
Compounds:
- streptomycin (MNXM1091; chebi:58007), C21H42N7O12, charge 3, SMILES C[NH2+][C@@H]1[C@H](O[C@H]2[C@H](O[C@H]3[C@H](O)[C@@H](O)[C@H](NC(N)=[NH2+])[C@@H](O)[C@@H]3NC(N)=[NH2+])O[C@@H](C)[C@]2(O)C=O)O[C@@H](CO)[C@H](O)[C@H]1O
- phosphate (MNXM9; chebi:43474), HO4P, charge -2, SMILES [H]OP(=O)([O-])[O-]
- streptomycin 6-phosphate (MNXM2286; chebi:57787), C21H41N7O15P, charge 1, SMILES C[NH2+][C@@H]1[C@H](O[C@H]2[C@H](O[C@H]3[C@H](O)[C@@H](OP(=O)([O-])[O-])[C@H](NC(N)=[NH2+])[C@@H](O)[C@@H]3NC(N)=[NH2+])O[C@@H](C)[C@]2(O)C=O)O[C@@H](CO)[C@H](O)[C@H]1O
- H2O (WATER; mnx:WATER), H2O, charge 0, SMILES [H]O[H]
EC numbers: 3.1.3.39 (streptomycin-6-phosphatase)

The same reaction in each source database:
- KEGG R02228 (streptomycin-6-phosphate phosphohydrolase): Streptomycin 6-phosphate + H2O <=> Streptomycin + Orthophosphate
- MetaCyc STREPTOMYCIN-6-PHOSPHATASE-RXN: H2O + streptomycin 6-phosphate => phosphate + streptomycin
- Rhea 10688: streptomycin 6-phosphate + H2O = streptomycin + phosphate
- ModelSEED rxn01596 (Streptomycin-6-phosphate phosphohydrolase; R02228; streptomycin 6-phosphate phosphatase; streptomycin 6-phosphate phosphohydrolase; streptomycin-6-P phosphohydrolase; streptomycin-6-phosphatase; streptomycin-6-phosphate phosphohydrolase): H2O + Streptomycin 6-phosphate = Phosphate + Streptomycin
- ModelSEED rxn27224 (streptomycin-6-phosphate phosphohydrolase; STREPTOMYCIN-6-PHOSPHATASE-RXN.e; Streptomycin-6-phosphate phosphohydrolase; streptomycin 6-phosphate phosphatase; streptomycin 6-phosphate phosphohydrolase; streptomycin-6-P phosphohydrolase; streptomycin-6-phosphatase): H2O + Streptomycin 6-phosphate = Phosphate + Streptomycin
